Curated chemical-gene interactions, Comparative Toxicogenomics Database
Organism: Oryctolagus cuniculus

Interactions in context:
- UGT1A7 protein results in increased glucuronidation of the compound (PMID 9264550)

Compound: Propyl Gallate (MeSH D011435)
